MNXR174678: Mg2+-ATPase

Reaction: H(+) [side 1] + ADP [side 1] + 1-oleoyl-2-hexadecanoyl-sn-glycero-3-phospho-(1'-sn-glycerol-3'-phosphate) [side 2] + phosphate [side 1] = ATP [side 1] + 1-oleoyl-2-hexadecanoyl-sn-glycero-3-phospho-(1'-sn-glycerol-3'-phosphate) [side 1] + H2O [side 1]
Mass and charge balanced. Transport between compartments.
Compounds:
- H(+) (MNXM1; mnx:PROTON), H, charge 1, SMILES [H+]
- ADP (MNXM40333; chebi:456216), C10H12N5O10P2, charge -3, SMILES NC1=NC=NC2=C1N=CN2[C@@H]1O[C@H](COP(=O)([O-])OP(=O)([O-])[O-])[C@@H](O)[C@H]1O
- 1-oleoyl-2-hexadecanoyl-sn-glycero-3-phospho-(1'-sn-glycerol-3'-phosphate) (MNXM74779; chebi:136816), C40H78O13P2, charge 0, SMILES CCCCCCCC/C=C\CCCCCCCC(=O)OC[C@H](COP(=O)(O)OC[C@@H](O)COP(=O)(O)O)OC(=O)CCCCCCCCCCCCCCC
- phosphate (MNXM9; chebi:43474), HO4P, charge -2, SMILES [H]OP(=O)([O-])[O-]
- ATP (MNXM3; chebi:30616), C10H12N5O13P3, charge -4, SMILES NC1=NC=NC2=C1N=CN2[C@@H]1O[C@H](COP(=O)([O-])OP(=O)([O-])OP(=O)([O-])[O-])[C@@H](O)[C@H]1O
- H2O (WATER; mnx:WATER), H2O, charge 0, SMILES [H]O[H]
EC numbers: 3.6.3.1 (Transferred entry: 7.6.2.1)

The same reaction in each source database:
- ModelSEED rxn18352 (Mg2+-ATPase; 3.6.3.1-RXN.ce.metaexp.CPDQT-520_CPDQT-520; ATP phosphohydrolase (phospholipid-flipping); aminophospholipid-transporting ATPase; flippase; phospholipid-translocating ATPase): H2O [inside] + ATP [inside] + phosphatidylglycerophosphate (1-18:1(9Z), 2-16:1) [inside] = ADP [inside] + Phosphate [inside] + H+ [inside] + phosphatidylglycerophosphate (1-18:1(9Z), 2-16:1) [outside]
